MNXR105954: Amino Acid-Polyamine-Organocation (APC)

Reaction: L-histidine [side 1] + L-tryptophan [side 2] = L-histidine [side 2] + L-tryptophan [side 1]
Mass and charge balanced. Transport between compartments.
Compounds:
- L-histidine (MNXM1107769; chebi:57595), C6H9N3O2, charge 0, SMILES [NH3+][C@@H](CC1=CNC=N1)C(=O)[O-]
- L-tryptophan (MNXM741553; chebi:57912), C11H12N2O2, charge 0, SMILES [NH3+][C@@H](CC1=CNC2=C1C=CC=C2)C(=O)[O-]
EC numbers: 2.A.3.8.15

The same reaction in each source database:
- BiGG r2045 (Amino Acid-Polyamine-Organocation (APC)): L-Histidine [cytosol] + L-Tryptophan [extracellular] = L-Tryptophan [cytosol] + L-Histidine [extracellular]
- Rhea 71179: L-histidine(out) + L-tryptophan(in) = L-histidine(in) + L-tryptophan(out)
- VMH r2045: L-histidine [extracellular] + L-tryptophan [cytosol] => L-histidine [cytosol] + L-tryptophan [extracellular]
